Pathway: 7-cyano-7-deazaguanine biosynthesis
Organism: Caldicellulosiruptor saccharolyticus (strain ATCC 43494 / DSM 8903 / Tp8T 6331)

Class: Purine metabolism

Member: 7-cyano-7-deazaguanine synthase, gene queC (Csac_0100), UniProt A4XFR8, EC 6.3.4.20
  7-carboxy-7-carbaguanine + NH4(+) + 2 ATP => 7-cyano-7-carbaguanine + 2 AMP + 2 diphosphate + 2 H(+) [RHEA:27982]
  7-carboxy-7-carbaguanine + ATP + H(+) => 7-carboxyadenylyl-7-carbaguanine + diphosphate [RHEA:85175]
  7-carboxyadenylyl-7-carbaguanine + NH4(+) => 7-amido-7-carbaguanine + AMP + 2 H(+) [RHEA:85179]
  7-amido-7-carbaguanine + ATP => 7-iminomethyladenylyl-7-carbaguanine + diphosphate [RHEA:85183]
  7-iminomethyladenylyl-7-carbaguanine => 7-cyano-7-carbaguanine + AMP + H(+) [RHEA:85187]
  Cofactors: Zn(2+)
  Evidence for the pathway: by sequence model
